CASP7: pathway-derived functional interactions
Reactome functional interaction network. Organism: Homo sapiens.

- CASP7 acts on [activation, catalysis] PARP1, VIM.
- CASP7 acts on [activation] AAG1, EIF3A, EIF4A1, EIF4E, ITGA6, ITGB4, MAP3K1, PTBP1.
- CASP7 acts on [catalysis] CLSPN, GAS2, PARP2, PARP3, PARP4, PTK2, STK24.
- CASP7 is acted on by [activation, catalysis] APAF1, CASP10, CASP9.
- CASP7 is acted on by [activation, predicted] CASP3.
- CASP7 is acted on by [activation] CASP2, CASP8, CASPASE-9C, CD95, FADD, FAF1, FASLG, GZMB, ITGB1.
- CASP7 is acted on by [catalysis] CYCS.
- CASP7 is acted on by [expression control] CTCF.
- CASP7 is functionally linked, without direction, to [activation, inhibition, same complex, shared input] XIAP.
- CASP7 is functionally linked, without direction, to [activation, inhibition] BIRC3.
- CASP7 is inhibited by (-) [inhibition, same complex, shared input] DIABLO.
- CASP7 is inhibited by (-) [inhibition] BIRC2.